SEED subsystem: Leucine Biosynthesis

=========Variant Codes:===========================

1.0 = functional leucine biosynthetic pathway can be asserted
-1 = organisms incapable of leucine biosynthesis, must depend on exogenous source
1.x = “missing gene” cases: one or more necessary genes canot be asserted, while genes encoding enzymes acting upstream and/or downstream are present.